# Xanthine derivative
KEGG drug group DG01616

[Class]
Respiratory system agent

[Members]
Xanthine-type cardiotonics
D07151  Cafedrine (BAN)
D07155  Theodrenaline (INN)
D07933  Etofylline (INN)
Xanthine-type vasodilator
D07174  Pentifylline (INN)
D06334  Xanthinol niacinate (USAN)
D00501  Pentoxifylline (JAN/USP/INN)  <US>
D05125  Naxifylline (USAN/INN)
D08989  Rolofylline (USAN)
D09684  Tonapofylline (USAN/INN)
Xanthine-type central nervous system stimulant
DG00971  Fenetylline
D07944  Fenetylline (INN)
D04147  Fenethylline hydrochloride (USAN)
DG00974  Caffeine
D00528  Caffeine (USP); Anhydrous caffeine (JP18)  <JP>
D01453  Caffeine hydrate (JP18)  <JP>
D07603  Caffeine citrate (USP)  <US>
D01630  Propentofylline (JAN/INN)
Xanthine-type bronchodilator
D00691  Dyphylline (USP); Diprophylline (JAN/INN)  <JP>
D02017  Oxtriphylline (USP); Choline theophyllinate (INN); Choline theophylline (JAN)
D01771  Proxyphylline (JAN/INN)
DG01061  Theophylline
D00371  Theophylline (JP18)  <JP/US>
D01712  Theophylline sodium acetate (JAN)
D06103  Theophylline (USP)
D06104  Theophylline sodium glycinate (USP)
DG01062  Aminophylline
D00227  Aminophylline (USP/INN)
D05429  Aminophylline hydrate (JP18)  <JP>
D11630  Aminophylline dihydrate  <US>
DG01063  Etamiphylline
D07378  Etamiphylline (INN)
D07923  Etamiphylline hydrochloride
C07480  Theobromine
DG01064  Bamifylline
D07491  Bamifylline (INN)
D03051  Bamifylline hydrochloride (USAN)
D07062  Acefylline piperazine (INN)
D02884  Ambuphylline (USAN); Bufylline (BAN)
D03898  Doxofylline (USAN/INN)
D02985  Arofylline (USAN/INN)
D04006  Enprofylline (USAN/INN)
D06012  Tazifylline hydrochloride (USAN)
D06291  Verofylline (USAN/INN)
Diphenylpyraline
D07862  Diphenylpyraline (INN)
D01172  Diphenylpyraline hydrochloride (JAN)
D01627  Diphenylpyraline teoclate (JAN)
D00520  Dimenhydrinate (JP18/USP/INN)  <JP/US>
D03516  Cipamfylline (USAN/INN)
D04748  Lisofylline (USAN/INN)
D08962  Pamabrom (USP)
